A KEGG ortholog group

Diseases:
- Syndromic intellectual developmental disorder (H02463)

Functional classification:
- KEGG Orthology (KO) > Brite Hierarchies > Protein families: genetic information processing > Ubiquitin system
- Enzymes > 3. Hydrolases > 3.4  Acting on peptide bonds (peptidases) > 3.4.19  Omega peptidases > 3.4.19.12  ubiquitinyl hydrolase 1
- Ubiquitin system > Deubiquitinating enzyme (DUB) > Ubiquitin-specific proteases (UBPs) > OTU

Name of this ortholog: OTU domain-containing protein 6
KEGG ortholog K18342
Symbol: OTUD6
EC: 3.4.19.12

Genes in model organisms:
- Homo sapiens (human): OTUD6A, OTUD6B
- Mus musculus (house mouse): Otud6a, Otud6b
- Drosophila melanogaster (fruit fly): CG7857
- Caenorhabditis elegans (nematode): otub-3
- Saccharomyces cerevisiae (budding yeast): OTU2
- Arabidopsis thaliana (thale cress): AT3G62940
- Rattus norvegicus (rat): Otud6b, Otud6a
- Danio rerio (zebrafish): otud6b
- Schizosaccharomyces pombe (fission yeast): otu2
- Oryza sativa japonica (Japanese rice): 4337022

Cross-references:
- GO: 0004843

References:
- Mevissen TE et al. OTU deubiquitinases reveal mechanisms of linkage specificity and enable ubiquitin chain restriction analysis. Cell 154:169-84 (2013) doi:10.1016/j.cell.2013.05.046
